Sphingolipids
Signalling relations curated in SPIKE. Organism: Homo sapiens.

Downstream: Sphingolipids activates (+) PAK1 by physical interaction [Chong 2001, PMID 11278486]